Curated chemical-gene interactions, Comparative Toxicogenomics Database
Organism: Canis lupus familiaris

Effects on cell and tissue processes:
- the compound results in increased histamine secretion mediated by immunoglobulin, in Stomach (PMID 8581519)

Compound: Methacholine Chloride (MeSH D016210)
